Reaction: plasmenylethanolamine 2-acylhydrolase
KEGG reaction R07379

[Equation]
O-1-Alk-1-enyl-2-acyl-sn-glycero-3-phosphoethanolamine + H2O <=> 1-(1-Alkenyl)-sn-glycero-3-phosphoethanolamine + Carboxylate

[Compounds]
  H2O (C00001, H2O)
  Carboxylate (C00060, CO2R)
  1-(1-Alkenyl)-sn-glycero-3-phosphoethanolamine (C04635, C7H15NO6PR)
  O-1-Alk-1-enyl-2-acyl-sn-glycero-3-phosphoethanolamine (C04756, C8H14NO7PR2)

[Substrate-product pairs]
  1-(1-Alkenyl)-sn-glycero-3-phosphoethanolamine / O-1-Alk-1-enyl-2-acyl-sn-glycero-3-phosphoethanolamine (RC00037)
  Carboxylate / O-1-Alk-1-enyl-2-acyl-sn-glycero-3-phosphoethanolamine (RC00094)

[Pathways]
  Ether lipid metabolism (map00565)
  Metabolic pathways (map01100)

[Enzymes]
  phospholipase A2 (EC 3.1.1.4)

[Orthologs]
  secretory phospholipase A2 (PLA2G, SPLA2, K01047): human PLA2G10BP, PLA2G2D, PLA2G2E, PLA2G2C, PLA2G3, PLA2G1B, PLA2G2A, PLA2G5, PLA2G2F, PLA2G12A, PLA2G10, PLA2G12B; Arabidopsis PLA2-ALPHA
  phospholipase A1/A2 (pldA, K01058): E. coli pldA
  phospholipase B1, membrane-associated (PLB1, PLB, K14621): human PLB1
  TAG lipase / steryl ester hydrolase / phospholipase A2 / LPA acyltransferase (TGL4, K14674): budding yeast TGL4, TGL5; Arabidopsis SDP1-LIKE, SDP1
  cytosolic phospholipase A2 (PLA2G4, CPLA2, K16342): human PLA2G4B, PLA2G4E, PLA2G4F, PLA2G4D, PLA2G4A, PLA2G4C, JMJD7-PLA2G4B
  calcium-independent phospholipase A2 (PLA2G6, IPLA2, K16343): human PLA2G6
  HRAS-like suppressor 3 (PLA2G16, K16817): human PLAAT3, PLAAT2

[Cross-references]
  RHEA: 36198
